1-O-acyl-sn-glycero-3-phosphocholine(1+) (Saccharomyces cerevisiae): relations recorded in KEGG
These relations were computed from reaction records, so a cited paper may support only one of the underlying steps.

1-O-acyl-sn-glycero-3-phosphocholine(1+) is used to produce choline alfoscerate; coenzyme A [PMID 12925777, 16243729, 16704971, 16864775, 17182612, 18195019 and 6 more]; fatty acid.
1-O-acyl-sn-glycero-3-phosphocholine(1+) reacts with acyl-CoA [PMID 16243729, 16704971, 16864775, 17182612, 18195019, 18458083 and 1 more].